Organism: Homo sapiens
Category: Drug Action

Compounds and other labels in the diagram
Vanadium

Pathway: Vanadium Drug Metabolism Action Pathway (PW146720)